TyrR regulon
Aeromonas hydrophila subsp. hydrophila ATCC 7966, RegPrecise 3

Biological process: Aromatic amino acid metabolism
Effector: Tyrosine; Phenylalanine
Regulator family: TyrR
Regulator locus tag: AHA_1886
Regulog: TyrR - Psychromonadaceae/Aeromonadales
Regulator type: Transcription factor
Regulation mode: activator (repressor)
Size: 9 genes in 4 operons
Method: comparative genomics reconstruction; positions are relative to the first gene's start codon

Regulated operons:
Operon aroF-tyrA
  Sites: GCGTAATCATATGTTTACGT at -238 (score 4.5); GTGTAAATAAAAATGAACGG at -59 (score 4.8)
  aroF (AHA_1654): 2-keto-3-deoxy-D-arabino-heptulosonate-7-phosphate synthase I alpha (EC 2.5.1.54) # AroA I alpha
  tyrA (AHA_1655): Chorismate mutase I (EC 5.4.99.5) / Cyclohexadienyl dehydrogenase (EC 1.3.1.12)(EC 1.3.1.43) # AroHI/TyrAc, NAD-specific
Operon hpd-hmgA-hmgC-hmgB
  Sites: ATGTCACAATCTATTTACAT at -180 (score 5.3); ATGAAACAAGTTGTTAACAA at -91 (score 4.4)
  hpd (AHA_2663): 4-hydroxyphenylpyruvate dioxygenase (EC 1.13.11.27)
  hmgA (AHA_2662): Homogentisate 1,2-dioxygenase (EC 1.13.11.5)
  hmgC (AHA_2661): Fumarylacetoacetase (EC 3.7.1.2)
  hmgB (AHA_2660): Maleylacetoacetate isomerase (EC 5.2.1.2)
Operon phhA-phhB
  Site: TTGTCACAAATTATTTACAA at -146 (score 5.4)
  phhA (AHA_1883): Phenylalanine-4-hydroxylase (EC 1.14.16.1)
  phhB (AHA_1884): Pterin-4-alpha-carbinolamine dehydratase (EC 4.2.1.96)
Operon aroG
  Site: ATGTAATTTTCTATTTACAC at -82 (score 5.7)
  aroG (AHA_1980): 2-keto-3-deoxy-D-arabino-heptulosonate-7-phosphate synthase (EC 2.5.1.54)
